Reaction: 4-hydroxy-L-threonine + 1-deoxy-D-xylulose = pyridoxine
Not balanced or not checked.
Compounds:
- 4-hydroxy-L-threonine (MNXM1802; chebi:60904), C4H9NO4, charge 0, SMILES [NH3+][C@H](C(=O)[O-])[C@H](O)CO
- 1-deoxy-D-xylulose (MNXM732962; chebi:28354), C5H10O4, charge 0, SMILES CC(=O)[C@@H](O)[C@H](O)CO
- pyridoxine (MNXM419; chebi:16709), C8H11NO3, charge 0, SMILES CC1=NC=C(CO)C(CO)=C1O

The same reaction in each source database:
- KEGG: Pyridoxine <=> 1-Deoxy-D-xylulose + 4-Hydroxy-L-threonine
- ModelSEED: Pyridoxol = 4-Hydroxy-L-threonine + 1-Deoxy-D-xylulose

Names: R01913

Source identifiers: KEGG R01913, ModelSEED rxn01400
MetaNetX MNXR107226
